Reaction: ATP + PD03831 = MONOMER0-160
Not balanced or not checked.

The same reaction in each source database:
- ModelSEED: ATP + PD03831 = MONOMER0-160

Names: RXN0-293.c

Source identifiers: ModelSEED rxn28639
MetaNetX MNXR178412
